NoRC negatively regulates rRNA expression

Organism: Homo sapiens
Source: Reactome R-HSA-427413; GO: rDNA heterochromatin formation (GO:0000183)

Parent pathway: Negative epigenetic regulation of rRNA expression

The Nucleolar Remodeling Complex (NoRC) comprising TIP5 (BAZ2A) and the chromatin remodeller SNF2H (SMARCA5) silences rRNA gene (reviewed in Santoro and Grummt 2001, Grummt 2007, Preuss and Pikaard 2007, Birch and Zommerdijk 2008, McStay and Grummt 2008, Grummt and Langst 2013). The TAM domain of TIP5 (BAZ2A) binds promoter-associated RNA (pRNA) transcribed from the intergenic spacer region of rDNA. The pRNA bound by TIP5 is required to direct the complex to the main promoter of the rRNA gene possibly by triple helix formation between pRNA and the rDNA. The PHD domain of TIP5 binds histone H4 acetylated at lysine-16. Transcription Termination Factor-I (TTF-I) binds to a promoter-proximal terminator (T0 site) in the rDNA and interacts with the TIP5 subunit of NoRC. NoRC also interacts with the SIN3-HDAC complex, HDAC1, HDAC2, DNMT1, and DNMT3B. DNMT3B interacts with a triple helix formed by pRNA and the rDNA. HDAC1, DNMT1, and DNMT3B have been shown to be required for proper DNA methylation of silenced rRNA gene copies, although the catalytic activity of DNMT3B was not required.
Evidence (PubMed): 17613545, 11583633, 17439825, 23063748, 18616426, 18631128

Steps in order:

(1) Transcription of intergenic spacer of the rRNA gene
As inferred from mouse cell models, intergenic spacer regions (IGS) located between rRNA transcription units contain upstream promoters and are transcribed by RNA Polymerase I. The IGS transcripts originate approximately 2 Kb upstream of the start of rRNA transcription and proceed though the main promoter of the rRNA gene.
Reaction: rDNA intergenic region -> Intergenic rRNA transcript (ENSG00000266658)
Location: nucleoplasm
Enzyme or catalyst: RNA Polymerase I promoter escape complex, DNA-directed RNA polymerase activity (EC 2.7.7.6)
Where:
  RNA Polymerase I promoter escape complex = complex of TFIIH, UBTF, Acetylated SL1, RNA Polymerase I Holoenzyme
  TFIIH = complex of GTF2H2, GTF2H5, ERCC2, ERCC3, GTF2H4, CAK, GTF2H1, GTF2H3
  CAK = complex of CDK7, MNAT1, CCNH
  Acetylated SL1 = complex of TBP, TAF1D, Ac-TAF1B, TAF1A, TAF1C
  Ac-TAF1B: with N6-acetyl-L-lysine
  RNA Polymerase I Holoenzyme = complex of POLR1D, CD3EAP (POLR1G), POLR1E, POLR2H, ZNRD1 (POLR1H), POLR2E, POLR2L, POLR2K, POLR1B, POLR1A, POLR1C, TWISTNB (POLR1F), POLR2F
Evidence (PubMed): 19838300
Followed by: step 2

(2) Cleavage of intergenic spacer RNA to yield fragments of 150-300 nucleotides
As inferred from mouse cell models, long Intergenic Spacer RNA of about 2 Kb is cleaved to yield shorter fragments of 150-300 nucleotides. The enzyme responsible for the cleavage is unknown.
Reaction: Intergenic rRNA transcript (ENSG00000266658) -> pRNA (intergenic rRNA) (ENSG00000266658)
Location: nucleoplasm
Followed by: step 4

(3) TTF-I binds to the Sal Box
As inferred from mouse cell models, the Transcription termination factor (TTF1, also known as TTF-1 and TTF-I) binds an 18 base pair sequence element known as the Sal Box found in multiple copies in the nontranscribed spacer downstream of the 28S rRNA coding region. This element is the termination signal for ribosomal gene transcription. Binding of TTF1 mediates the pausing of the elongating transcription complex. TTF1 has a relatively low affinity for purified DNA but binds cooperatively to chromatin. Oligomers of TTF1 interact in trans to bind adjacent intergenic regions and form loops of the rDNA. Binding of TTF1 to the Sal Box is also influenced by interaction of TTF1 with TIP5 and possibly other proteins.
Reaction: TTF1 + Sal Box (U13369) (DNA) -> TTF-I:Sal Box
Location: nucleoplasm
Where:
  TTF-I:Sal Box = complex of TTF1, Sal Box (U13369) (DNA)
Evidence (PubMed): 7597036
Follows, from another pathway: Elongation of pre-rRNA transcript (in RNA Polymerase I Promoter Escape)
Followed by: step 4
Leads on, in another pathway, to: Polymerase I Transcription Complex/Nascent Pre rRNA Complex pauses at the TTF-I:Sal Box (in RNA Polymerase I Transcription Termination); Recruitment of ERCC6 (CSB), EHMT2 (G9a), and NuRD to the promoter of rRNA gene (in Activation of rRNA Expression by ERCC6 (CSB) and EHMT2 (G9a))

(4) Nucleolar Remodelling Complex (NoRC) binds intergenic region of rDNA
As inferred from mouse cell models, the Nucleolar Remodeling Complex (NoRC) comprises TIP5 (BAZ2A) and the chromatin remodeller SNF2H (SMARCA5). The TAM domain of TIP5 (BAZ2A) binds promoter-associated RNA (pRNA) transcribed from the intergenic spacer region of rDNA (Anosova et al. 2015). Binding is not sequence-specific but depends on the secondary structure of the RNA. The pRNA bound by TIP5 is required to direct the complex to the main promoter of the rRNA gene possibly by triple helix formation between pRNA and the rDNA. The PHD domain of TIP5 binds histone H4 acetylated at lysine-16. Transcription Termination Factor-I (TTF-I) binds to a promoter-proximal terminator (T0 site) in the rDNA and interacts with the TIP5 subunit of NoRC. NoRC also interacts with the SIN3-HDAC complex, HDAC1, HDAC2, DNMT1, and DNMT3B. DNMT3B interacts with a triple helix formed by pRNA and the rDNA. HDAC1 and DNMT1 have been shown to be required for proper DNA methylation of silenced rRNA gene copies (Espada et al. 2007).
Reaction: DNMT3B + HDAC2 + TTF-I:Sal Box + DNMT1 + NoRC + pRNA (intergenic rRNA) (ENSG00000266658) + SIN3 HDAC corepressor complex + HDAC1 -> NoRC:pRNA:HDAC:DNMT + TTF1
Location: nucleoplasm
Where:
  NoRC = complex of BAZ2A, SMARCA5
  SIN3 HDAC corepressor complex = complex of SUDS3, SIN3, SAP30, SAP30BP, SAP18, SAP30L, ARID4B, SAP130
  SIN3 = any of SIN3A, SIN3B
  NoRC:pRNA:HDAC:DNMT = complex of DNMT3B, HDAC2, Sal Box (U13369) (DNA), DNMT1, NoRC, pRNA (intergenic rRNA) (ENSG00000266658), SIN3 HDAC corepressor complex, HDAC1
Evidence (PubMed): 17355984, 25916849
Followed by: step 5

(5) NoRC:HDAC:DNMT deacetylates histone H4 and methylates histone H3
As inferred from mouse cell models, histones in silenced rRNA gene copies are deacetylated by HDAC1 (and possibly HDAC2), which is part of the SIN3-HDAC complex bound to NoRC. The PHD domain of the TIP5 (BAZ2A) component of NoRC binds acetylated lysine-16 of histone H4. The residues of histone H4 that are deacetylatd are lysine-5, lysine-8, and lysine-12.
In the main promoters of silenced rRNA gene copies, histone H3 is methylated on lysine-9 (H3K9) by an unknown histone methyltransferase. H3K9 methylation is still observed when deacetylation is inhibited, therefore histone methylation does not depend on deacetylation. However histone deacetylation is required for DNA methylation. Significantly more dimethylation than trimethylation is observed.
Reaction: SAM + Chromatin (H4K5ac, H4K8ac, H4K16ac) -> SAH + CH3COO- + Chromatin (H3K9me2)
Location: nucleoplasm
Enzyme or catalyst: NoRC:pRNA:HDAC:DNMT, histone deacetylase activity (active unit: HDAC1) (EC 3.5.1.98)
Where:
  SAM = S-adenosyl-L-methionine zwitterion
  Chromatin (H4K5ac, H4K8ac, H4K16ac) = complex of DNA, Nucleosome (H4K5ac, H4K8ac, H4K12ac, H4K16ac)
  Nucleosome (H4K5ac, H4K8ac, H4K12ac, H4K16ac) = complex of 2 Histone H2B, 2 Histone H2A, 2 4xAcK-HIST1H4A (H4C1), 2 Histone H3
  Histone H2B = any of HIST1H2BK, HIST3H2BB, HIST1H2BA (H2BC1), HIST1H2BC (H2BC4), HIST1H2BD (H2BC5), HIST1H2BL, HIST1H2BN, HIST1H2BM, HIST1H2BB (H2BC3), HIST1H2BH (H2BC9), HIST1H2BO, HIST2H2BE, HIST1H2BJ, H2BFS (H2BC12L)
  Histone H2A = any of Histone H2A-Bbd (H2AB1), HIST1H2AB (H2AC4), HIST1H2AJ, HIST1H2AD (H2AC7), HIST1H2AC (H2AC6), HIST2H2AA3, HIST2H2AC, H2AFJ (H2AJ), H2AFV (H2AZ2), H2AFX (H2AX)
  4xAcK-HIST1H4A (H4C1): with N6-acetyl-L-lysine at 6, N6-acetyl-L-lysine at 13, N6-acetyl-L-lysine at 9, N6-acetyl-L-lysine at 17
  Histone H3 = any of HIST1H3A (H3C1), HIST2H3A (H3C15), H3F3A (H3-3A)
  SAH = S-adenosyl-L-homocysteine zwitterion
  CH3COO- = acetic acid
  Chromatin (H3K9me2) = complex of DNA, Nucleosome with H3K9me2
  Nucleosome with H3K9me2 = complex of 2 HIST1H4 (H4C1), 2 Histone H2B, 2 Histone H2A, 2 Histone H3 dimethylated at lysine-9
  Histone H3 dimethylated at lysine-9 = any of Me2K10-HIST1H3A (H3C1), Me2K10-HIST2H3A (H3C15), Me2K-10-H3F3A (H3-3A)
  Me2K10-HIST1H3A (H3C1): with N6,N6-dimethyl-L-lysine at 10
  Me2K10-HIST2H3A (H3C15): with N6,N6-dimethyl-L-lysine at 10
  Me2K-10-H3F3A (H3-3A): with N6,N6-dimethyl-L-lysine at 10
Followed by: step 6

(6) NoRC:HDAC:DNMT methylates cytosine of the rRNA genes
From research with human cells (Espada et al. 2007) and inferences from mouse cell models, cytosine residues in the main promoter of silenced rRNA gene copiess are methylated by DNMT1 and DNMT3B. DNMT3B directly binds a triple helix formed by pRNA and the main promoter of rDNA. The methylated cytosines prevent binding of the UBF transcription factor, thus preventing transcription of silenced rRNA gene copies. Histone deacetylation is required for DNA methylation.
Reaction: SAM + Chromatin (H3K9me2) -> SAH + Chromatin with H3K9me2, 5mC
Location: nucleoplasm
Enzyme or catalyst: NoRC:pRNA:HDAC:DNMT, DNA-methyltransferase activity (EC 2.1.1)
Where:
  Chromatin with H3K9me2, 5mC = complex of methylated DNA, Nucleosome with H3K9me2
Evidence (PubMed): 17355984
Followed by: step 7

(7) MBD2 binds methylcytosine in chromatin
Methyl Binding Domain protein 2 (MBD2) binds 5-methylcytosine residues in DNA (Ng et al. 1999) and may recruit further silencing complexes. MBD2 has been shown to specifically bind 5-methylcytosine in the promoters of rRNA gene copies to reduce promoter activity (Ghoshal et al. 2004).
Reaction: MBD2 + Chromatin with H3K9me2, 5mC -> Chromatin (H3K9me2, 5mC):MBD2
Location: nucleoplasm
Where:
  Chromatin (H3K9me2, 5mC):MBD2 = complex of MBD2, Chromatin with H3K9me2, 5mC
Evidence (PubMed): 10471499, 14610093

Genes (76): ARID4B, BAZ2A, CCNH, CDK7, DNMT1, DNMT3B, ENSG00000266658, ERCC2, ERCC3, GTF2H1, GTF2H2, GTF2H3, GTF2H4, GTF2H5, H2AB1, H2AC14, H2AC18, H2AC20, H2AC4, H2AC6, H2AC7, H2AJ, H2AX, H2AZ2, H2BC1, H2BC11, H2BC12, H2BC12L, H2BC13, H2BC14, H2BC15, H2BC17, H2BC21, H2BC26, H2BC3, H2BC4, H2BC5, H2BC9, H3-3A, H3C1, H3C15, H4C1, HDAC1, HDAC2, MBD2, MNAT1, POLR1A, POLR1B, POLR1C, POLR1D, POLR1E, POLR1F, POLR1G, POLR1H, POLR2E, POLR2F, POLR2H, POLR2K, POLR2L, SAP130, SAP18, SAP30, SAP30BP, SAP30L, SIN3A, SIN3B, SMARCA5, SUDS3, TAF1A, TAF1B, TAF1C, TAF1D, TBP, TTF1, U13369, UBTF